EC 4.1.2.22: fructose-6-phosphate phosphoketolase (BRENDA) (part 2 of 2)
Reaction: D-fructose 6-phosphate + phosphate = acetyl phosphate + D-erythrose 4-phosphate + H2O

Protein in Leuconostoc mesenteroides subsp. mesenteroides: studied in [Petrareanu 2014]
Substrates and products in Leuconostoc mesenteroides subsp. mesenteroides: D-Fructose 6-phosphate + phosphate -> Acetyl phosphate + D-erythrose 4-phosphate + H2O (the bifunctional enzyme shows activity with fructose-6-phosphate and D-xylulose 5-phosphate. It displays substantially higher preference for D-xylulose 5-phosphate than for fructose-6-phosphate) [Petrareanu 2014]; D-Xylulose 5-phosphate + phosphate -> Acetyl phosphate + D-glyceraldehyde 3-phosphate + H2O (the bifunctional enzyme shows activity with D-fructose 6-phosphate and D-xylulose 5-phosphate. It displays substantially higher preference for D-xylulose 5-phosphate than for D-fructose 6-phosphate) [Petrareanu 2014]
Cofactors in Leuconostoc mesenteroides subsp. mesenteroides: thiamine diphosphate [Petrareanu 2014]
KM in Leuconostoc mesenteroides subsp. mesenteroides: 2.02 mM for D-xylulose 5-phosphate (pH 6.5, 37°C) [Petrareanu 2014]; 45.96 mM for D-fructose 6-phosphate (pH 6.5, 37°C) [Petrareanu 2014]
kcat in Leuconostoc mesenteroides subsp. mesenteroides: 44.2 s-1 for D-fructose 6-phosphate (pH 6.5, 37°C) [Petrareanu 2014]; 431.8 s-1 for D-xylulose 5-phosphate (pH 6.5, 37°C) [Petrareanu 2014]
kcat/KM in Leuconostoc mesenteroides subsp. mesenteroides: 0.96 mM-1 s-1 for D-fructose 6-phosphate (pH 6.5, 37°C) [Petrareanu 2014]; 213.43 mM-1 s-1 for D-xylulose 5-phosphate (pH 6.5, 37°C) [Petrareanu 2014]
Cloning in Leuconostoc mesenteroides subsp. mesenteroides: cloned in a prokaryotic vector, and the encoded protein is expressed in Escherichia coli [Petrareanu 2014]

Protein in Lactiplantibacillus paraplantarum: studied in [Jeong 2007]
Substrates and products in Lactiplantibacillus paraplantarum: D-Fructose 6-phosphate + phosphate -> Acetyl phosphate + D-erythrose 4-phosphate + H2O [Jeong 2007]
KM in Lactiplantibacillus paraplantarum: 5.08 mM for D-fructose 6-phosphate (in 71 mM sodium fluoride and 24 mM sodium iodoacetate, at 37°C) [Jeong 2007]
Specific activity in Lactiplantibacillus paraplantarum: 6.2 µmol/min/mg (crude cell extract, at 37°C) [Jeong 2007]; 147.3 µmol/min/mg (after 23.7fold purification, at 37°C) [Jeong 2007]
Molecular weight in Lactiplantibacillus paraplantarum: 88700 Da (SDS-PAGE) [Jeong 2007]
pH optimum in Lactiplantibacillus paraplantarum: 7 [Jeong 2007]
Temperature optimum in Lactiplantibacillus paraplantarum: 45 °C [Jeong 2007]
Cloning in Lactiplantibacillus paraplantarum: expressed in Escherichia coli strain BL21 (DE3) [Jeong 2007]
Purification in Lactiplantibacillus paraplantarum: GSTrap HP affinity column chromatography [Jeong 2007]

Protein in Komagataeibacter xylinus: studied in [Schramm 1958]
Substrates and products in Komagataeibacter xylinus: D-Fructose 6-phosphate + phosphate -> Acetyl phosphate + D-erythrose 4-phosphate + H2O [Schramm 1958]
Metals and ions in Komagataeibacter xylinus: Mg2+ (slight stimulation) [Schramm 1958]
Activators (+) in Komagataeibacter xylinus: thiamin diphosphate (slight stimulation) [Schramm 1958]
KM in Komagataeibacter xylinus: 0.87 mM for phosphate [Schramm 1958]; 2.5 mM for fructose 6-phosphate [Schramm 1958]
Specific activity in Komagataeibacter xylinus: 0.267 µmol/min/mg [Schramm 1958]
pH optimum in Komagataeibacter xylinus: 5.3-5.8 [Schramm 1958]
pH range in Komagataeibacter xylinus: 4.5-7 (pH 4.5: about 45% of maximal activity, pH 7.0: about 55% of maximal activity) [Schramm 1958]

Protein in Cupriavidus necator: studied in [Fleige 2011]
Substrates and products in Cupriavidus necator: D-Fructose 6-phosphate + phosphate -> Acetyl phosphate + D-erythrose 4-phosphate + H2O [Fleige 2011]; D-xylulose 5-phosphate + phosphate -> acetyl phosphate + D-glyceraldehyde 3-phosphate [Fleige 2011]
Cofactors in Cupriavidus necator: thiamine diphosphate [Fleige 2011]
Subunits in Cupriavidus necator: x * 90000, SDS-PAGE [Fleige 2011]
Molecular weight in Cupriavidus necator: 90000 Da (x * 90000, SDS-PAGE) [Fleige 2011]
Cloning in Cupriavidus necator: expressed in Escherichia coli [Fleige 2011]
Names used in Cupriavidus necator: Xfp (bifunctional phosphoketolase which shows activity with D-fructose 6-phosphate as well as with D-xylulose 5-phosphate) [Fleige 2011]; xylulose-5-phosphate/fructose-6-phosphate phosphoketolase (bifunctional enzyme) [Fleige 2011]

Protein in Bifidobacterium bifidum: studied in [Gavini 1996, Martin 2009, Gupta 2017]
Natural substrates and products in Bifidobacterium bifidum: D-Fructose 6-phosphate + phosphate -> Acetyl phosphate + D-erythrose 4-phosphate + H2O [Gupta 2017]; D-Xylulose 5-phosphate + phosphate -> Acetyl phosphate + D-glyceraldehyde 3-phosphate + H2O [Gupta 2017]
Substrates and products in Bifidobacterium bifidum: D-Fructose 6-phosphate + phosphate -> Acetyl phosphate + D-erythrose 4-phosphate + H2O [Gavini 1996, Martin 2009]
Names used in Bifidobacterium bifidum: F6PPK [Martin 2009]; F6P phosphoketolase [Gupta 2017]; XFPK (the bifunctional enzyme carries out the phosphorolysis of both D-fructose 6-phosphate and D-xylulose 5-phosphate) [Gupta 2017]

Protein in Nostoc sp. PCC 7120 = FACHB-418: studied in [Moriyama 2015]
Natural substrates and products in Nostoc sp. PCC 7120 = FACHB-418: D-Fructose 6-phosphate + phosphate -> Acetyl phosphate + D-erythrose 4-phosphate + H2O [Moriyama 2015]; D-Xylulose 5-phosphate + phosphate -> Acetyl phosphate + D-glyceraldehyde 3-phosphate + H2O [Moriyama 2015]
Names used in Nostoc sp. PCC 7120 = FACHB-418: All1483 [Moriyama 2015]; All2567 [Moriyama 2015]; Xpf (bifunctional enzyme with xylulose 5-phosphate phosphoketolase and fructose 6-phosphate phosphoketolase activities) [Moriyama 2015]; xylulose 5-phosphate/fructose 6-phosphate phosphoketolase [Moriyama 2015]

Protein in Bifidobacterium adolescentis: studied in [Martin 2009, Roopashri 2009]
Natural substrates and products in Bifidobacterium adolescentis: D-Fructose 6-phosphate + phosphate -> Acetyl phosphate + D-erythrose 4-phosphate + H2O [Roopashri 2009]
Substrates and products in Bifidobacterium adolescentis: D-Fructose 6-phosphate + phosphate -> Acetyl phosphate + D-erythrose 4-phosphate + H2O [Martin 2009]
Names used in Bifidobacterium adolescentis: F6PPK [Martin 2009]; F-6-ppk [Roopashri 2009]

Organism in unnamed organism: Bifidobacterium bombi [Killer 2009]; Bifidobacterium bombi BluCI/TP / DSM 19703 / ATCC BAA-1567 [Killer 2009]; Alloscardovia venturai [Sechovcova 2017]; isolate MOZIV/2 [Sechovcova 2017]; Alloscardovia venturai DSM 100237 [Sechovcova 2017]

Protein in Bifidobacterium animalis / Bifidobacterium reuteri: studied in [Gupta 2017]
Natural substrates and products in Bifidobacterium animalis / Bifidobacterium reuteri: D-Fructose 6-phosphate + phosphate -> Acetyl phosphate + D-erythrose 4-phosphate + H2O [Gupta 2017]; D-Xylulose 5-phosphate + phosphate -> Acetyl phosphate + D-glyceraldehyde 3-phosphate + H2O [Gupta 2017]
Names used in Bifidobacterium animalis / Bifidobacterium reuteri: F6P phosphoketolase [Gupta 2017]; XFPK (the bifunctional enzyme carries out the phosphorolysis of both D-fructose 6-phosphate and D-xylulose 5-phosphate) [Gupta 2017]

Protein in Rhodotorula graminis: studied in [Whitworth 1977]
Substrates and products in Rhodotorula graminis: D-Fructose 6-phosphate + phosphate -> Acetyl phosphate + D-erythrose 4-phosphate + H2O [Whitworth 1977]
Metals and ions in Rhodotorula graminis: Mg2+ (required) [Whitworth 1977]
Activators (+) in Rhodotorula graminis: thiamin diphosphate (required) [Whitworth 1977]

Protein in Bifidobacterium sp.: studied in [Gavini 1996, Yin 2005]
Substrates and products in Bifidobacterium sp.: D-Fructose 6-phosphate + phosphate -> Acetyl phosphate + D-erythrose 4-phosphate + H2O [Gavini 1996]
Application in Bifidobacterium sp.: analysis (the gene encoding xylulose-5-phosphate/fructose-6-phosphate phosphoketolase (xfp) is conserved among Bifidobacterium species within a more variable region of the genome, useful for strain identification) [Yin 2005]
Names used in Bifidobacterium sp.: xylulose-5-phosphate/fructose-6-phosphate phosphoketolase [Yin 2005]

Protein in Bifidobacterium felsineum sp. nov. / Bifidobacterium primatium sp. nov. / Bifidobacterium scaligerum sp. nov. / Bifidobacterium simiarum sp. nov.: studied in [Modesto 2018]
Natural substrates and products in Bifidobacterium felsineum sp. nov. / Bifidobacterium primatium sp. nov. / Bifidobacterium scaligerum sp. nov. / Bifidobacterium simiarum sp. nov.: D-Fructose 6-phosphate + phosphate -> Acetyl phosphate + D-erythrose 4-phosphate + H2O [Modesto 2018]
Function in Bifidobacterium felsineum sp. nov. / Bifidobacterium primatium sp. nov. / Bifidobacterium scaligerum sp. nov. / Bifidobacterium simiarum sp. nov.: evolution (Bifidobacteria and members of related genera possess fructose-6-phosphate phosphoketolase) [Modesto 2018]; physiological function (the enzyme degrades hexose via the fructose-6-phosphate phosphoketolase pathway, which is considered a taxonomic marker for identification of Bifidobacterium and related genera) [Modesto 2018]

Protein in Bifidobacterium platyrrhinorum sp. nov.: studied in [Modesto 2020]
Natural substrates and products in Bifidobacterium platyrrhinorum sp. nov.: D-Fructose 6-phosphate + phosphate -> Acetyl phosphate + D-erythrose 4-phosphate + H2O [Modesto 2020]
Function in Bifidobacterium platyrrhinorum sp. nov.: physiological function (the enzyme degrades hexose via the F6PPK pathway) [Modesto 2020]
Names used in Bifidobacterium platyrrhinorum sp. nov.: F6PPK [Modesto 2020]

Protein in Bifidobacterium saimiriisciurei sp. nov.: studied in [Modesto 2020]
Natural substrates and products in Bifidobacterium saimiriisciurei sp. nov.: D-Fructose 6-phosphate + phosphate -> Acetyl phosphate + D-erythrose 4-phosphate + H2O [Modesto 2020]
Function in Bifidobacterium saimiriisciurei sp. nov.: physiological function (the enzyme degrades hexose via the fructose-6-phosphate phosphoketolase pathway) [Modesto 2020]
Names used in Bifidobacterium saimiriisciurei sp. nov.: F6PPK [Modesto 2020]

Protein in Gardnerella vaginalis: studied in [Gavini 1996]
Natural substrates and products in Gardnerella vaginalis: D-fructose 6-phosphate + phosphate -> ? (key enzyme of the bifid-shunt) [Gavini 1996]
Substrates and products in Gardnerella vaginalis: D-Fructose 6-phosphate + phosphate -> Acetyl phosphate + D-erythrose 4-phosphate + H2O [Gavini 1996]

Protein in Bifidobacterium mongoliense: strains YIT 10443T (JCM 15461T, DSM 21395T) and YIT 10738 [Watanabe 2009]
Natural substrates and products in Bifidobacterium mongoliense: D-Fructose 6-phosphate + phosphate -> Acetyl phosphate + D-erythrose 4-phosphate + H2O [Watanabe 2009]
Names used in Bifidobacterium mongoliense: F6PPK [Watanabe 2009]

Protein in Bifidobacterium breve 203: studied in [Suzuki 2010a]
Substrates and products in Bifidobacterium breve 203: D-fructose 6-phosphate + phosphate -> acetyl phosphate + H2O + erythrose 4-phosphate [Suzuki 2010a]; D-xylulose 5-phosphate + phosphate -> acetyl phosphate + H2O + D-glyceraldehyde 3-phosphate [Suzuki 2010a]

Protein in Bifidobacterium longum JCM 1217: studied in [Takahashi 2010]
Substrates and products in Bifidobacterium longum JCM 1217: D-Fructose 6-phosphate + phosphate -> Acetyl phosphate + D-erythrose 4-phosphate + H2O [Takahashi 2010]; D-xylulose 5-phosphate + phosphate -> acetyl phosphate + D-glyceraldehyde 3-phosphate [Takahashi 2010]

Protein in Lactococcus lactis subsp. lactis IL1403: LL1502 (Q9CFH4) [Petrareanu 2014]
Substrates and products in Lactococcus lactis subsp. lactis IL1403: D-Fructose 6-phosphate + phosphate -> Acetyl phosphate + D-erythrose 4-phosphate + H2O (the bifunctional enzyme shows activity with D-fructose 6-phosphate and D-xylulose 5-phosphate. It displays substantially higher preference for D-xylulose 5-phosphate than for D-fructose 6-phosphate) [Petrareanu 2014]; D-Xylulose 5-phosphate + phosphate -> Acetyl phosphate + D-glyceraldehyde 3-phosphate + H2O (the bifunctional enzyme shows activity with D-fructose 6-phosphate and D-xylulose 5-phosphate. It displays substantially higher preference for D-xylulose 5-phosphate than for D-fructose 6-phosphate) [Petrareanu 2014]

Protein in Leuconostoc mesenteroides subsp. mesenteroides J18: studied in [Petrareanu 2014]
Substrates and products in Leuconostoc mesenteroides subsp. mesenteroides J18: D-Fructose 6-phosphate + phosphate -> Acetyl phosphate + D-erythrose 4-phosphate + H2O (the bifunctional enzyme shows activity with fructose-6-phosphate and D-xylulose 5-phosphate. It displays substantially higher preference for D-xylulose 5-phosphate than for fructose-6-phosphate) [Petrareanu 2014]; D-Xylulose 5-phosphate + phosphate -> Acetyl phosphate + D-glyceraldehyde 3-phosphate + H2O (the bifunctional enzyme shows activity with D-fructose 6-phosphate and D-xylulose 5-phosphate. It displays substantially higher preference for D-xylulose 5-phosphate than for D-fructose 6-phosphate) [Petrareanu 2014]

Protein in Bifidobacterium boum / Bifidobacterium choerinum / Bifidobacterium porcinum / Bifidobacterium pseudolongum subsp. pseudolongum / Bifidobacterium sp. ST1 / Bifidobacterium sp. ST2 / Bifidobacterium sp. ST3 / Bifidobacterium sp. ST4 / Bifidobacterium sp. ST5 / Bifidobacterium thermacidophilum subsp. thermacidophilum / Bifidobacterium thermophilum: studied in [Pechar 2017]
Natural substrates and products in Bifidobacterium boum / Bifidobacterium choerinum / Bifidobacterium porcinum / Bifidobacterium pseudolongum subsp. pseudolongum / Bifidobacterium sp. ST1 / Bifidobacterium sp. ST2 / Bifidobacterium sp. ST3 / Bifidobacterium sp. ST4 / Bifidobacterium sp. ST5 / Bifidobacterium thermacidophilum subsp. thermacidophilum / Bifidobacterium thermophilum: D-Fructose 6-phosphate + phosphate -> Acetyl phosphate + D-erythrose 4-phosphate + H2O [Pechar 2017]
Names used in Bifidobacterium boum / Bifidobacterium choerinum / Bifidobacterium porcinum / Bifidobacterium pseudolongum subsp. pseudolongum / Bifidobacterium sp. ST1 / Bifidobacterium sp. ST2 / Bifidobacterium sp. ST3 / Bifidobacterium sp. ST4 / Bifidobacterium sp. ST5 / Bifidobacterium thermacidophilum subsp. thermacidophilum / Bifidobacterium thermophilum: F6PPK [Pechar 2017]

Protein in Candida sp. (in: Saccharomycetales) / Candida sp. (in: Saccharomycetales) 107 / Candida tropicalis / Rhodotorula glutinis: studied in [Whitworth 1977]
Substrates and products in Candida sp. (in: Saccharomycetales) / Candida sp. (in: Saccharomycetales) 107 / Candida tropicalis / Rhodotorula glutinis: D-Fructose 6-phosphate + phosphate -> Acetyl phosphate + D-erythrose 4-phosphate + H2O [Whitworth 1977]

Protein in Saccharomyces pastorianus: weak [Whitworth 1977]
Substrates and products in Saccharomyces pastorianus: D-Fructose 6-phosphate + phosphate -> Acetyl phosphate + D-erythrose 4-phosphate + H2O [Whitworth 1977]

Protein in Bifidobacterium longum BB536: BB536 [Fandi 2001]
Substrates and products in Bifidobacterium longum BB536: D-Fructose 6-phosphate + phosphate -> Acetyl phosphate + D-erythrose 4-phosphate + H2O [Fandi 2001]

Protein in Leuconostoc mesenteroides C7: Q5RLY5 [Lee 2005]
Natural substrates and products in Leuconostoc mesenteroides C7: key enzyme of carbohydrate catabolism [Lee 2005]

Protein in Lactiplantibacillus paraplantarum C7: studied in [Jeong 2007]
Substrates and products in Lactiplantibacillus paraplantarum C7: D-Fructose 6-phosphate + phosphate -> Acetyl phosphate + D-erythrose 4-phosphate + H2O [Jeong 2007]

Protein in Bifidobacterium adolescentis MTCC 5423: studied in [Roopashri 2009]
Natural substrates and products in Bifidobacterium adolescentis MTCC 5423: D-Fructose 6-phosphate + phosphate -> Acetyl phosphate + D-erythrose 4-phosphate + H2O [Roopashri 2009]

Protein in Lactobacillus sp.: studied in [Bolado-Martinez 2012]
Function in Lactobacillus sp.: physiological function (fructose 6-phosphate phosphoketolase activity is present in 24 porcine wild-type strains of Lactobacillus reuteri and Lactobacillus mucosae, but not in the Lactobacillus salivarius or in L. reuteri ATCC strains. The activity of fructose 6-phosphate phosphoketolase increases after treatment of the culture at low pH and diminishes after porcine bile-salts stress conditions in wild-type strains of Lactobacillus reuteri) [Bolado-Martinez 2012]

Protein in Bifidobacterium boum LMG 10736 / Bifidobacterium boum ST6 / Bifidobacterium choerinum LMG 10510 / Bifidobacterium porcinum P3-14 / Bifidobacterium porcinum ST8 / Bifidobacterium porcinum ST9 / Bifidobacterium pseudolongum subsp. globosum JCM 5820 / Bifidobacterium pseudolongum subsp. globosum ST7 / Bifidobacterium pseudolongum subsp. pseudolongum JCM 1205 / Bifidobacterium thermacidophilum subsp. thermacidophilum DSM 15837 / Bifidobacterium thermophilum AS 1.2235: studied in [Pechar 2017]
Natural substrates and products in Bifidobacterium boum LMG 10736 / Bifidobacterium boum ST6 / Bifidobacterium choerinum LMG 10510 / Bifidobacterium porcinum P3-14 / Bifidobacterium porcinum ST8 / Bifidobacterium porcinum ST9 / Bifidobacterium pseudolongum subsp. globosum JCM 5820 / Bifidobacterium pseudolongum subsp. globosum ST7 / Bifidobacterium pseudolongum subsp. pseudolongum JCM 1205 / Bifidobacterium thermacidophilum subsp. thermacidophilum DSM 15837 / Bifidobacterium thermophilum AS 1.2235: D-Fructose 6-phosphate + phosphate -> Acetyl phosphate + D-erythrose 4-phosphate + H2O [Pechar 2017]

Protein in Synechocystis sp. DELTAglgC/xylAB: studied in [Xiong 2015]
Natural substrates and products in Synechocystis sp. DELTAglgC/xylAB: D-Fructose 6-phosphate + phosphate -> Acetyl phosphate + D-erythrose 4-phosphate + H2O [Xiong 2015]

Protein in Bifidobacterium felsineum sp. nov. DSM 103139T / Bifidobacterium primatium sp. nov. DSM 100687T / Bifidobacterium scaligerum sp. nov. DSM 103140T / Bifidobacterium simiarum sp. nov. DSM 103153T: studied in [Modesto 2018]
Natural substrates and products in Bifidobacterium felsineum sp. nov. DSM 103139T / Bifidobacterium primatium sp. nov. DSM 100687T / Bifidobacterium scaligerum sp. nov. DSM 103140T / Bifidobacterium simiarum sp. nov. DSM 103153T: D-Fructose 6-phosphate + phosphate -> Acetyl phosphate + D-erythrose 4-phosphate + H2O [Modesto 2018]

Protein in Bifidobacterium platyrrhinorum sp. nov. DSM 106029T / Bifidobacterium saimiriisciurei sp. nov. DSM 106020T: studied in [Modesto 2020]
Natural substrates and products in Bifidobacterium platyrrhinorum sp. nov. DSM 106029T / Bifidobacterium saimiriisciurei sp. nov. DSM 106020T: D-Fructose 6-phosphate + phosphate -> Acetyl phosphate + D-erythrose 4-phosphate + H2O [Modesto 2020]

Protein in no activity in Actinomyces turicensis-like bacteria: studied in [Gavini 1996]

References:
[Schramm 1958] Schramm, M.; Klybas, V.; Racker, E. Phosphorolytic cleavage of fructose-6-phosphate by fructose-6-phosphate phosphoketolase from Acetobacter xylinum (1958), J. Biol. Chem., 233, 1283-1288.
[Whitworth 1977] Whitworth, D.A.; Ratledge, C. Phosphoketolase in Rhodotorula graminis and other yeasts (1977), J. Gen. Microbiol., 102, 397-401.
[Gavini 1996] Gavini, F.; van Esbroeck, M.; Touzel, J.P.; Fourment, A.; Goosens, H. Detection of fructose-6-phosphate phosphoketolase (F6PPK), a key enzyme of the bifid-shunt, in Gardnerella vaginalis (1996), Anaerobe, 2, 191-193.
[Fandi 2001] Fandi, K.G.; Ghazali, H.M.; Yazid, A.M.; Raha, A.R. Purification and N-terminal amino acid sequence of fructose-6-phosphate phosphoketolase from Bifidobacterium longum BB536 (2001), Lett. Appl. Microbiol., 32, 235-239.
[Lee 2005] Lee, J.M.; Jeong, D.W.; Kim, O.K.M.J.; Lee, J.H.; Chang, H.C.; Kim, J.H.; Lee, H.J. Cloning and characterization of the gene encoding phosphoketolase in Leuconostoc mesenteroides isolated from kimchi (2005), Biotechnol. Lett., 27, 853-858.
[Yin 2005] Yin, X.; Chambers, J.R.; Barlow, K.; Park, A.S.; Wheatcroft, R. The gene encoding xylulose-5-phosphate/fructose-6-phosphate phosphoketolase (xfp) is conserved among Bifidobacterium species within a more variable region of the genome and both are useful for strain identification (2005), FEMS Microbiol. Lett., 246, 251-257.
[Jeong 2007] Jeong, D.W.; Lee, J.M.; Lee, H.J. Cloning and characterization of a gene encoding phosphoketolase in a Lactobacillus paraplantarum isolated from Kimchi (2007), J. Microbiol. Biotechnol., 17, 822-829.
[Martin 2009] Martin, R.; Jimenez, E.; Heilig, H.; Fernández, L.; Marin, M.; Zoetendal, E.; Rodriguez, J. Isolation of bifidobacteria from breast milk and assessment of the bifidobacterial population by PCR-denaturing gradient gel electrophoresis and quantitative real-time PCR (2009), Appl. Environ. Microbiol., 75, 965-969.
[Roopashri 2009] Roopashri, A.N.; Varadaraj, M.C. Molecular characterization of native isolates of lactic acid bacteria, bifidobacteria and yeasts for beneficial attributes (2009), Appl. Microbiol. Biotechnol., 83, 1115-1126.
[Watanabe 2009] Watanabe, K.; Makino, H.; Sasamoto, M.; Kudo, Y.; Fujimoto, J.; Demberel, S. Bifidobacterium mongoliense sp. nov., from airag, a traditional fermented mares milk product from Mongolia (2009), Int. J. Syst. Evol. Microbiol., 59, 1535-1540.
[Killer 2009] Killer, J.; Kopecny, J.; Mrazek, J.; Rada, V.; Benada, O.; Koppova, I.; Havlik, J.; Straka, J. Bifidobacterium bombi sp. nov., from the bumblebee digestive tract (2009), Int. J. Syst. Evol. Microbiol., 59, 2020-2024.
[Suzuki 2010a] Suzuki, R.; Kim, B.J.; Shibata, T.; Iwamoto, Y.; Katayama, T.; Ashida, H.; Wakagi, T.; Shoun, H.; Fushinobu, S.; Yamamoto, K. Overexpression, crystallization and preliminary X-ray analysis of xylulose-5-phosphate/fructose-6-phosphate phosphoketolase from Bifidobacterium breve (2010), Acta Crystallogr. Sect. F, 66, 941-943.
[Fleige 2011] Fleige, C.; Kroll, J.; Steinbuechel, A. Establishment of an alternative phosphoketolase-dependent pathway for fructose catabolism in Ralstonia eutropha H16 (2011), Appl. Microbiol. Biotechnol., 91, 769-776.
[Takahashi 2010] Takahashi, K.; Tagami, U.; Shimba, N.; Kashiwagi, T.; Ishikawa, K.; Suzuki, E. Crystal structure of Bifidobacterium longum phosphoketolase; key enzyme for glucose metabolism in Bifidobacterium (2010), FEBS Lett., 584, 3855-3861.
[Bolado-Martinez 2012] Bolado-Martinez, E.; Acedo-Felix, E.; Peregrino-Uriarte, A.B.; Yepiz-Plascencia, G. Fructose 6-phosphate phosphoketolase activity in wild-type strains of Lactobacillus, isolated from the intestinal tract of pigs (2012), Prikl. Biokhim. Mikrobiol., 48, 494-500.
[Petrareanu 2014] Petrareanu, G.; Balasu, M.; Vacaru, A.; Munteanu, C.; Ionescu, A.; Matei, I.; Szedlacsek, S. Phosphoketolases from Lactococcus lactis, Leuconostoc mesenteroides and Pseudomonas aeruginosa Dissimilar sequences, similar substrates but distinct enzymatic characteristics (2014), Appl. Microbiol. Biotechnol., 98, 7855-7867 .
[Moriyama 2015] Moriyama, T.; Tajima, N.; Sekine, K.; Sato, N. Characterization of three putative xylulose 5-phosphate/fructose 6-phosphate phosphoketolases in the cyanobacterium Anabaena sp. PCC 7120 (2015), Biosci. Biotechnol. Biochem., 79, 767-774 .
[Pechar 2017] Pechar, R.; Killer, J.; Mekadim, C.; Geigerova, M.; Rada, V. Classification of culturable bifidobacterial population from colonic samples of wild pigs (Sus scrofa) based on three molecular genetic methods (2017), Curr. Microbiol., 74, 1324-1331 .
[Sechovcova 2017] Sechovcova, H.; Killer, J.; Pechar, R.; Geigerova, M.; ?vejstil, R.; Salmonova, H.; Mekadim, C.; Rada, V.; Vlkova, E.; Kofro?ova, O.; Benada, O. Alloscardovia venturai sp. nov., a fructose 6-phosphate phosphoketolase-positive species isolated from the oral cavity of a guinea-pig (Cavia aperea f. porcellus) (2017), Int. J. Syst. Evol. Microbiol., 67, 2842-2847 .
[Xiong 2015] Xiong, W.; Lee, T.C.; Rommelfanger, S.; Gjersing, E.; Cano, M.; Maness, P.C.; Ghirardi, M.; Yu, J. Phosphoketolase pathway contributes to carbon metabolism in cyanobacteria (2015), Nat. Plants, 2, 15187 .
[Gupta 2017] Gupta, R.S.; Nanda, A.; Khadka, B. Novel molecular, structural and evolutionary characteristics of the phosphoketolases from bifidobacteria and Coriobacteriales (2017), PLoS ONE, 12, e0172176 .
[Modesto 2018] Modesto, M.; Puglisi, E.; Bonetti, A.; Michelini, S.; Spiezio, C.; Sandri, C.; Sgorbati, B.; Morelli, L.; Mattarelli, P. Bifidobacterium primatium sp. nov., Bifidobacterium scaligerum sp. nov., Bifidobacterium felsineum sp. nov. and Bifidobacterium simiarum sp. nov. Four novel taxa isolated from the faeces of the cotton top tamarin (Saguinus oedipus) and the emperor tamari (2018), Syst. Appl. Microbiol., 41, 593-603.
[Modesto 2020] Modesto, M.; Satti, M.; Watanabe, K.; Scarafile, D.; Huang, C.H.; Liou, J.S.; Tamura, T.; Saito, S.; Watanabe, M.; Mori, K.; Huang, L.; Sandri, C.; Spiezio, C.; Arita, M.; Mattarelli, P. Phylogenetic characterization of two novel species of the genus Bifidobacterium Bifidobacterium saimiriisciurei sp. nov. and Bifidobacterium platyrrhinorum sp. nov (2020), Syst. Appl. Microbiol., 43, 126111.